Text mining of the figure suggests these Homo sapiens genes: CTLA4, NFKB1, HMGN4, PDCD1, CD274, TRD, CD28, CD86, CD80, TRB, TRG, TRA

Caption: a Indirect ablative damage triggers apoptotic cell death and does not induce co-stimulator expression on DCs. In contrast, direct ablative damage releases DAMPs that activate the NF-κβ pathway and induce co-stimulator expression in DCs, thereby promoting the activation and proliferation of T cells [, , , , ]. b Legend for Figs. 1 and
Paper: Immuno-thermal ablations – boosting the anticancer immune response. Ryan Slovak, et al. J Immunother Cancer. 2017;5:78. PMC5644150, Fig. 1
Pathway figure: Indirect ablative damage triggers apoptotic cell death and does not induce co-stimulator expression on DCs
